A KEGG BRITE hierarchy (part 12 of 34)

## 1. Oxidoreductase reactions
      R07050 Arachidonate + Oxygen + NADPH + H+  11,12-EET + NADP+ + H2O
      R07051 Arachidonate + Oxygen + NADPH + H+  8,9-EET + NADP+ + H2O
      R07052 Arachidonate + Oxygen + NADPH + H+  5,6-EET + NADP+ + H2O
      R07055 Linoleate + Oxygen + NADPH + H+  9(10)-EpOME + NADP+ + H2O
      R07056 Linoleate + Oxygen + NADPH + H+  12(13)-EpOME + NADP+ + H2O
      R07066 Bromobenzene + NADPH + Oxygen + H+  Bromobenzene-3,4-oxide + NADP+ + H2O
      R07068 Bromobenzene + NADPH + Oxygen + H+  Bromobenzene-2,3-oxide + NADP+ + H2O
      R07075 4-Bromophenol + NADPH + Oxygen + H+  4-Bromophenol-2,3-epoxide + NADP+ + H2O
      R07079 Benzo[a]pyrene + NADPH + Oxygen + H+  Benzo[a]pyrene-9,10-oxide + NADP+ + H2O
      R07080 Benzo[a]pyrene + NADPH + Oxygen + H+  Benzo[a]pyrene-7,8-oxide + NADP+ + H2O
      R07081 Benzo[a]pyrene + NADPH + Oxygen + H+  Benzo[a]pyrene-4,5-oxide + NADP+ + H2O
      R07085 Benzo[a]pyrene-7,8-dihydrodiol + NADPH + Oxygen + H+  Benzo[a]pyrene-7,8-dihydrodiol-9,10-oxide + NADP+ + H2O
      R07087 9-Hydroxybenzo[a]pyrene + NADPH + Oxygen + H+  9-Hydroxybenzo[a]pyrene-4,5-oxide + NADP+ + H2O
      R07088 1,1-Dichloroethylene + NADPH + Oxygen + H+  2,2-Dichloroacetaldehyde + NADP+ + H2O
      R07089 1,1-Dichloroethylene + NADPH + Oxygen + H+  1,1-Dichloroethylene epoxide + NADP+ + H2O
      R07090 1,1-Dichloroethylene + NADPH + Oxygen + H+  Chloroacetyl chloride + NADP+ + H2O
      R07098 Trichloroethene + NADPH + Oxygen + H+  TCE epoxide + NADP+ + H2O
      R07099 Trichloroethene + NADPH + Oxygen + H+  Chloral + NADP+ + H2O
      R07107 Trichloroethanol + 2 NADPH + 2 Oxygen + 2 H+  Trichloroacetate + 2 NADP+ + 3 H2O
      R07112 1,2-Dibromoethane + NADPH + Oxygen + H+  2-Bromoacetaldehyde + NADP+ + H2O + Hydrobromic acid
      R07945 1,7-Dimethylxanthine  1,7-Dimethyluric acid
      R08225 Tegafur + [Reduced NADPH---hemoprotein reductase] + Oxygen  5-FU + Succinic aldehyde + [Oxidized NADPH---hemoprotein reductase] + H2O
      R08256 Irinotecan  APC
      R08257 Irinotecan + 2 [Reduced NADPH---hemoprotein reductase] + 2 Oxygen  NPC + Glutaral + 2 [Oxidized NADPH---hemoprotein reductase] + 2 H2O
      R08264 Codeine + [Reduced NADPH---hemoprotein reductase] + Oxygen  Norcodeine + Formaldehyde + [Oxidized NADPH---hemoprotein reductase] + H2O
      R08267 Tamoxifen + NADPH + Oxygen + H+  Hydroxytamoxifen + NADP+ + H2O
      R08268 Tamoxifen  N-Desmethyltamoxifen
      R08269 Hydroxytamoxifen  Endoxifen
      R08271 Tamoxifen + NADPH + Oxygen + H+  alpha-Hydroxytamoxifen + NADP+ + H2O
      R08272 N-Desmethyltamoxifen  N,N-Didesmethyltamoxifen
      R08274 N-Desmethyltamoxifen + NADPH + H+ + Oxygen  alpha-Hydroxy-N-desmethyltamoxifen + H2O + NADP+
      R08275 Cyclophosphamide + NADPH + H+ + Oxygen  4-Hydroxycyclophosphamide + NADP+ + H2O
      R08276 Cyclophosphamide  Dechloroethylcyclophosphamide + Chloroacetaldehyde
      R08277 4-Hydroxycyclophosphamide  4-Ketocyclophosphamide
      R08285 Ifosfamide + NADPH + H+ + Oxygen  4-Hydroxyifosfamide + NADP+ + H2O
      R08286 Ifosfamide  Dechloroethylcyclophosphamide + Chloroacetaldehyde
      R08287 Ifosfamide  2-Dechloroethylifosfamide + Chloroacetaldehyde
      R08293 Lidocaine  Monoethylglycinexylidide
      R08294 Lidocaine + NADPH + Oxygen + H+  3-Hydroxylidocaine + NADP+ + H2O
      R08303 Felbamate + NADPH + H+ + Oxygen  p-Hydroxyfelbamate + NADP+ + H2O
      R08304 Felbamate + NADPH + H+ + Oxygen  2-Hydroxyfelbamate + NADP+ + H2O
      R08312 Carbamazepine + NADPH + H+ + Oxygen  Carbamazepine-10,11-epoxide + NADP+ + H2O
      R08313 Carbamazepine + NADPH + H+ + Oxygen  3-Hydroxycarbamazepine + NADP+ + H2O
      R08318 2-Hydroxycarbamazepine  2-Hydroxyiminostilbene
      R08324 Valproic acid  2-n-Propyl-4-pentenoic acid
      R08325 Valproic acid + NADPH + H+ + Oxygen  4-Hydroxyvalproic acid + NADP+ + H2O
      R08326 Valproic acid + NADPH + H+ + Oxygen  5-Hydroxyvalproic acid + NADP+ + H2O
      R08327 Valproic acid + NADPH + H+ + Oxygen  3-Hydroxyvalproic acid + NADP+ + H2O
      R08339 Methadone  2-Ethylidene-1,5-dimethyl-3,3-diphenylpyrrolidine
      R08340 2-Ethylidene-1,5-dimethyl-3,3-diphenylpyrrolidine  2-Ethyl-5-methyl-3,3-diphenyl-1-pyrroline
      R08341 Levomethadyl acetate  L-alpha-Acetyl-N-normethadol
      R08342 L-alpha-Acetyl-N-normethadol  L-alpha-Acetyl-N,N-dinormethadol
      R08343 Citalopram  Demethylcitalopram
      R08390 Retinoate + [Reduced NADPH---hemoprotein reductase] + Oxygen  all-trans-18-Hydroxyretinoic acid + [Oxidized NADPH---hemoprotein reductase] + H2O
      R08391 Retinoate + NADPH + H+ + Oxygen  all-trans-5,6-Epoxyretinoic acid + NADP+ + H2O
      R08392 Retinoate + [Reduced NADPH---hemoprotein reductase] + Oxygen  all-trans-4-Hydroxyretinoic acid + [Oxidized NADPH---hemoprotein reductase] + H2O
      R08999 Psoralen + NADPH + Oxygen + H+  Xanthotoxol + NADP+ + H2O
      R09313 Dihydrokalafungin dihydroquinone form + Reduced FMN + Oxygen  DHKred-OH + FMN + H2O
      R09314 6-Deoxydihydrokalafungin + Reduced FMN + Oxygen  Dihydrokalafungin + FMN + H2O
      R09404 Aflatoxin B1 + Oxygen + NADPH + H+  Aflatoxin Q1 + H2O + NADP+
      R09408 Aflatoxin B1 + Oxygen + NADPH + H+  Aflatoxin B1-exo-8,9-epoxide + H2O + NADP+
      R09421 4-(N-Nitrosomethylamino)-1-(3-pyridyl)-1-butanone + Oxygen + NADPH + H+  4-[(Hydroxymethyl)nitrosoamino]-1-(3-pyridinyl)-1-butanone + H2O + NADP+
      R09423 4-(N-Nitrosomethylamino)-1-(3-pyridyl)-1-butanone + Oxygen + NADPH + H+  4-Hydroxy-4-(methylnitrosoamino)-1-(3-pyridinyl)-1-butanone + H2O + NADP+
      R09424 4-(Methylnitrosamino)-1-(3-pyridyl)-1-butanol + Oxygen + NADPH + H+  1-(Methylnitrosoamino)-4-(3-pyridinyl)-1,4-butanediol + H2O + NADP+
      R09425 4-(Methylnitrosamino)-1-(3-pyridyl)-1-butanol + Oxygen + NADPH + H+  alpha-[3-[(Hydroxymethyl)nitrosoamino]propyl]-3-pyridinemethanol + H2O + NADP+
      R09441 7,12-Dimethylbenz[a]anthracene + Oxygen + NADPH + H+  7-Hydroxymethyl-12-methylbenz[a]anthracene + H2O + NADP+
      R11904 Acetylhydrazine + NADPH + H+ + Oxygen  Hepatotoxins + NADP+ + H2O
      R12282 Tetrahydroalstonine + [Reduced NADPH---hemoprotein reductase] + Oxygen  Alstonine + [Oxidized NADPH---hemoprotein reductase] + 2 H2O + 2 H+
      R12301 o-Methoxyphenol + [Reduced NADPH---hemoprotein reductase] + Oxygen  Catechol + [Oxidized NADPH---hemoprotein reductase] + Formaldehyde + H2O
      R12418 Fumiquinazoline F + 3 [Reduced NADPH---hemoprotein reductase] + 2 Oxygen  Fumiquinazoline F-indoline-2',3'-diol + 3 [Oxidized NADPH---hemoprotein reductase] + 2 H2O
      R12441 Roquefortine C + 2 [Reduced NADPH---hemoprotein reductase] + 2 Oxygen  Glandicoline A + 2 [Oxidized NADPH---hemoprotein reductase] + 3 H2O
      R12442 Glandicoline A + [Reduced NADPH---hemoprotein reductase] + Oxygen  Glandicoline B + [Oxidized NADPH---hemoprotein reductase] + H2O
      R12444 Roquefortine C + [Reduced NADPH---hemoprotein reductase] + Oxygen  N1-Hydroxy-roquefortine C + [Oxidized NADPH---hemoprotein reductase] + H2O
      R12445 N1-Hydroxy-roquefortine C + [Reduced NADPH---hemoprotein reductase] + Oxygen  Roquefortine L + [Oxidized NADPH---hemoprotein reductase] + 2 H2O
      R12446 Roquefortine L + [Reduced NADPH---hemoprotein reductase] + Oxygen  Glandicoline B + [Oxidized NADPH---hemoprotein reductase] + H2O
      R12448 Roquefortine F + [Reduced NADPH---hemoprotein reductase] + Oxygen  Neoxaline + [Oxidized NADPH---hemoprotein reductase] + H2O
      R12831 11-Oxocucurbitadienol + [Reduced NADPH---hemoprotein reductase] + Oxygen  11-Carbonyl-20beta-hydroxycucurbitadienol + [Oxidized NADPH---hemoprotein reductase] + H2O
      R12832 11-Carbonyl-20beta-hydroxycucurbitadienol + [Reduced NADPH---hemoprotein reductase] + Oxygen  11-Carbonyl-2beta,20beta-dihydroxycucurbitadienol + [Oxidized NADPH---hemoprotein reductase] + H2O
      R12833 Cucurbitadienol + [Reduced NADPH---hemoprotein reductase] + Oxygen  19-Hydroxycucurbitadienol + [Oxidized NADPH---hemoprotein reductase] + H2O
      R12834 19-Hydroxycucurbitadienol + [Reduced NADPH---hemoprotein reductase] + Oxygen  19,25-Dihydroxycucurbitadienol + [Oxidized NADPH---hemoprotein reductase] + H2O
      R12846 Cholesterol + [Reduced NADPH---hemoprotein reductase] + Oxygen  22-Hydroxycholesterol + [Oxidized NADPH---hemoprotein reductase] + H2O
      R12847 22-Hydroxycholesterol + [Reduced NADPH---hemoprotein reductase] + Oxygen  22,26-Dihydroxycholesterol + [Oxidized NADPH---hemoprotein reductase] + H2O
      R12877 Xanthotoxin + NADPH + Oxygen + H+  5-Hydroxyxanthotoxin + NADP+ + H2O
      R12878 Scopoletin + NADPH + Oxygen + H+  Fraxetin + NADP+ + H2O
      R12879 Esculetin + NADPH + Oxygen + H+  6,7,8-Trihydroxycoumarin + NADP+ + H2O
  1.14.15 With reduced iron-sulfur protein as one donor, and incorporation of one atom of oxygen into the other donor
    1.14.15.1
      R03818 Reduced putidaredoxin + (+)-Camphor + Oxygen  (+)-exo-5-Hydroxycamphor + Oxidized putidaredoxin + H2O
      R13092 (-)-Camphor + Reduced putidaredoxin + Oxygen  (-)-3-exo-Hydroxycamphor + Oxidized putidaredoxin + H2O
    1.14.15.3
      R02879 Octane + 2 Reduced rubredoxin + Oxygen + 2 H+  1-Octanol + 2 Oxidized rubredoxin + H2O
      R01347 Fatty acid + Oxygen + 2 Reduced rubredoxin + 2 H+  omega-Hydroxy fatty acid + 2 Oxidized rubredoxin + H2O
      R02281 Alkane + 2 Reduced rubredoxin + Oxygen + 2 H+  2 Oxidized rubredoxin + Primary alcohol + H2O
      R06945 Cyclohexane + Oxygen + NADH + H+  Cyclohexanol + NAD+ + H2O
    1.14.15.4
      R02726 2 Reduced adrenal ferredoxin + Steroid + Oxygen + 2 H+  11beta-Hydroxysteroid + 2 Oxidized adrenal ferredoxin + H2O
      R02218 Progesterone + 2 Reduced ferredoxin + Oxygen + 2 H+  11beta-Hydroxyprogesterone + 2 Oxidized ferredoxin + H2O
      R02725 2 Reduced adrenal ferredoxin + Androstenedione + Oxygen + 2 H+  11beta-Hydroxyandrost-4-ene-3,17-dione + 2 Oxidized adrenal ferredoxin + H2O
      R02843 11-Deoxycortisol + 2 Reduced ferredoxin + Oxygen + 2 H+  Cortisol + 2 Oxidized ferredoxin + H2O
      R03262 Corticosterone + 2 Reduced adrenal ferredoxin + Oxygen + 2 H+  18-Hydroxycorticosterone + 2 Oxidized adrenal ferredoxin + H2O
      R03263 18-Hydroxycorticosterone + Reduced adrenal ferredoxin + Oxygen  Aldosterone + Oxidized adrenal ferredoxin + 2 H2O
      R03329 17alpha-Hydroxyprogesterone + 2 Reduced ferredoxin + Oxygen + 2 H+  21-Deoxycortisol + 2 Oxidized ferredoxin + H2O
      R03851 11-Deoxycorticosterone + 2 Reduced ferredoxin + Oxygen + 2 H+  Corticosterone + 2 Oxidized ferredoxin + H2O
      R04850 17alpha,21-Dihydroxypregnenolone + 2 Reduced ferredoxin + Oxygen + 2 H+  11beta,17alpha,21-Trihydroxypregnenolone + 2 Oxidized ferredoxin + H2O
      R08949 11-Deoxycorticosterone + 3 Reduced adrenal ferredoxin + 3 Oxygen  Aldosterone + 3 Oxidized adrenal ferredoxin + 4 H2O
    1.14.15.5
      R03262 Corticosterone + 2 Reduced adrenal ferredoxin + Oxygen + 2 H+  18-Hydroxycorticosterone + 2 Oxidized adrenal ferredoxin + H2O
      R03263 18-Hydroxycorticosterone + Reduced adrenal ferredoxin + Oxygen  Aldosterone + Oxidized adrenal ferredoxin + 2 H2O
    1.14.15.6
      R02723 Cholesterol + Oxygen + 2 Reduced adrenal ferredoxin + 2 H+  22(R)-Hydroxycholesterol + H2O + 2 Oxidized adrenal ferredoxin
      R02724 Cholesterol + 3 Oxygen + 6 H+ + 6 Reduced adrenal ferredoxin  4-Methylpentanal + Pregnenolone + 4 H2O + 6 Oxidized adrenal ferredoxin
      R03933 20alpha,22beta-Dihydroxycholesterol + Oxygen + 2 Reduced adrenal ferredoxin + 2 H+  4-Methylpentanal + Pregnenolone + 2 H2O + 2 Oxidized adrenal ferredoxin
      R04855 22(R)-Hydroxycholesterol + Oxygen + 2 Reduced adrenal ferredoxin + 2 H+  20alpha,22beta-Dihydroxycholesterol + H2O + 2 Oxidized adrenal ferredoxin
      R01454 Cholesterol + Oxygen + 2 H+ + 2 Reduced adrenal ferredoxin  20alpha-Hydroxycholesterol + H2O + 2 Oxidized adrenal ferredoxin
      R04676 17alpha,20alpha-Dihydroxycholesterol + 2 Oxygen + 4 H+ + 4 Reduced adrenal ferredoxin  17alpha-Hydroxypregnenolone + 4-Methylpentanal + 3 H2O + 4 Oxidized adrenal ferredoxin
      R04854 20alpha-Hydroxycholesterol + Oxygen + 2 Reduced adrenal ferredoxin + 2 H+  20alpha,22beta-Dihydroxycholesterol + H2O + 2 Oxidized adrenal ferredoxin
    1.14.15.7
      R05739 Choline + Oxygen + 2 Reduced ferredoxin + 2 H+  Betaine aldehyde hydrate + H2O + 2 Oxidized ferredoxin
      R07409 Choline + Oxygen + 2 Reduced ferredoxin + 2 H+  Betaine aldehyde + 2 H2O + 2 Oxidized ferredoxin
    1.14.15.8
      R09587 Progesterone + 2 Reduced [2Fe-2S] ferredoxin + Oxygen  15beta-Hydroxyprogesterone + 2 Oxidized [2Fe-2S] ferredoxin + H2O
    1.14.15.9
      R07525 Spirilloxanthin + 2 Oxygen + 4 Reduced ferredoxin + 4 H+  2-Ketospirilloxanthin + 3 H2O + 4 Oxidized ferredoxin
      R07526 2-Ketospirilloxanthin + 2 Oxygen + 4 Reduced ferredoxin + 4 H+  2,2'-Diketospirilloxanthin + 3 H2O + 4 Oxidized ferredoxin
      R07537 Spheroidene + 2 Oxygen + 4 Reduced ferredoxin + 4 H+  Spheroidenone + 3 H2O + 4 Oxidized ferredoxin
      R07538 Hydroxyspheroidene + 2 Oxygen + 4 Reduced ferredoxin + 4 H+  Hydroxyspheroidenone + 3 H2O + 4 Oxidized ferredoxin
    1.14.15.10
      R10047 (+)-Camphor + Reduced putidaredoxin + Oxygen  (+)-6-endo-Hydroxycamphor + Oxidized putidaredoxin + H2O
    1.14.15.11
      R10158 1-Deoxypentalenate + Reduced ferredoxin + Oxygen  Pentalenate + Oxidized ferredoxin + H2O
    1.14.15.13
      R10322 Cyclo(L-leucyl-L-leucyl) + 6 Reduced ferredoxin + 3 Oxygen  Pulcherriminic acid + 6 Oxidized ferredoxin + 4 H2O
    1.14.15.15
      R03507 3alpha,7alpha,12alpha,26-Tetrahydroxy-5beta-cholestane + Oxygen + 2 H+ + 2 Reduced adrenal ferredoxin  3alpha,7alpha,12alpha-Trihydroxy-5beta-cholestan-26-al + 2 H2O + 2 Oxidized adrenal ferredoxin
      R04807 3alpha,7alpha,12alpha-Trihydroxy-5beta-cholestane + Oxygen + 2 H+ + 2 Reduced adrenal ferredoxin  3alpha,7alpha,12alpha,26-Tetrahydroxy-5beta-cholestane + H2O + 2 Oxidized adrenal ferredoxin
      R08761 3alpha,7alpha,12alpha-Trihydroxy-5beta-cholestan-26-al + Oxygen + 2 H+ + 2 Reduced adrenal ferredoxin  3alpha,7alpha,12alpha-Trihydroxy-5beta-cholestanoate + H2O + 2 Oxidized adrenal ferredoxin
      R11142 3alpha,7alpha,12alpha-Trihydroxy-5beta-cholestane + 6 Reduced adrenal ferredoxin + 6 H+ + 3 Oxygen  3alpha,7alpha,12alpha-Trihydroxy-5beta-cholestanoate + 6 Oxidized adrenal ferredoxin + 4 H2O
      R04806 3alpha,7alpha-Dihydroxy-5beta-cholestane + Oxygen + 2 H+ + 2 Reduced adrenal ferredoxin  3alpha,7alpha,26-Trihydroxy-5beta-cholestane + H2O + 2 Oxidized adrenal ferredoxin
      R08505 Cholesterol + Oxygen + 2 H+ + 2 Reduced adrenal ferredoxin  Cholest-5-ene-3beta,26-diol + H2O + 2 Oxidized adrenal ferredoxin
      R08758 3alpha,7alpha,26-Trihydroxy-5beta-cholestane  3alpha,7alpha-Dihydroxy-5beta-cholestan-26-al
      R08759 3alpha,7alpha,12alpha,26-Tetrahydroxy-5beta-cholestane  3alpha,7alpha,12alpha-Trihydroxy-5beta-cholestan-26-al
      R08760 3alpha,7alpha-Dihydroxy-5beta-cholestan-26-al + Oxygen + 2 H+ + 2 Reduced adrenal ferredoxin  3alpha,7alpha-Dihydroxy-5beta-cholestanate + H2O + 2 Oxidized adrenal ferredoxin
    1.14.15.16
      R09515 Calcitriol + 2 Reduced adrenal ferredoxin + 2 H+ + Oxygen  Calcitetrol + 2 Oxidized adrenal ferredoxin + H2O
      R09516 Calcidiol + 2 Reduced adrenal ferredoxin + 2 H+ + Oxygen  Secalciferol + 2 Oxidized adrenal ferredoxin + H2O
    1.14.15.17
      R08921 Pheophorbide a + 2 Reduced ferredoxin + 2 H+ + Oxygen  Red chlorophyll catabolite + 2 Oxidized ferredoxin
      R11227 Pheophorbide a + 2 Reduced ferredoxin + 2 H+ + Oxygen  Epoxypheophorbide a + 2 Oxidized ferredoxin + H2O
      R11228 Epoxypheophorbide a + H2O  Red chlorophyll catabolite
    1.14.15.18
      R03610 Calcidiol + 2 Reduced adrenal ferredoxin + 2 H+ + Oxygen  Calcitriol + Oxidized adrenal ferredoxin + H2O
      R11324 Secalciferol + 2 Reduced adrenal ferredoxin + 2 H+ + Oxygen  Calcitetrol + Oxidized adrenal ferredoxin + H2O
    1.14.15.19
      R11349 Testosterone + Reduced ferredoxin + Oxygen + H+  1alpha-Hydroxytestosterone + H2O + Oxidized ferredoxin
    1.14.15.20
      R11579 Heme + 6 Reduced ferredoxin + 3 Oxygen + 6 H+  Biliverdin + Fe2+ + CO + 6 Oxidized ferredoxin + 3 H2O
    1.14.15.21
      R06946 Zeaxanthin + 2 Reduced ferredoxin + 2 H+ + Oxygen  Antheraxanthin + 2 Oxidized ferredoxin + H2O
      R06947 Antheraxanthin + 2 Reduced ferredoxin + 2 H+ + Oxygen  Violaxanthin + 2 Oxidized ferredoxin + H2O
      R10070 Zeaxanthin + 4 Reduced ferredoxin + 4 H+ + 2 Oxygen  Violaxanthin + 4 Oxidized ferredoxin + 2 H2O
    1.14.15.22
      R11458 Vitamin D3 + Oxygen + 2 Reduced ferredoxin + 2 H+  Calcidiol + 2 Oxidized ferredoxin + H2O
      R11459 Calcidiol + Oxygen + 2 Reduced ferredoxin + 2 H+  Calcitriol + 2 Oxidized ferredoxin + H2O
    1.14.15.23
      R11812 Butachlor + 2 Reduced ferredoxin + Oxygen  2-Chloro-N-(2,6-diethylphenyl)acetamide + Butyl formate + 2 Oxidized ferredoxin + H2O
    1.14.15.24
      R07558 beta-Carotene + 2 Reduced ferredoxin + H+ + Oxygen  beta-Cryptoxanthin + 2 Oxidized ferredoxin + H2O
      R07559 beta-Cryptoxanthin + 2 Reduced ferredoxin + H+ + Oxygen  Zeaxanthin + 2 Oxidized ferredoxin + H2O
      R09747 beta-Carotene + 4 Reduced ferredoxin + 2 H+ + 2 Oxygen  Zeaxanthin + 4 Oxidized ferredoxin + 2 H2O
      R07530 alpha-Carotene + 2 Reduced ferredoxin + H+ + Oxygen  Zeinoxanthin + 2 Oxidized ferredoxin + H2O
      R07561 Echinenone + 2 Reduced ferredoxin + H+ + Oxygen  3'-Hydroxyechinenone + 2 Oxidized ferredoxin + H2O
      R07562 Echinenone + 2 Reduced ferredoxin + H+ + Oxygen  3-Hydroxyechinenone + 2 Oxidized ferredoxin + H2O
      R07568 Canthaxanthin + 2 Reduced ferredoxin + H+ + Oxygen  Phoenicoxanthin + 2 Oxidized ferredoxin + H2O
      R07569 3'-Hydroxyechinenone + 2 Reduced ferredoxin + H+ + Oxygen  Adonixanthin + 2 Oxidized ferredoxin + H2O
      R07570 3-Hydroxyechinenone + 2 Reduced ferredoxin + H+ + Oxygen  Adonixanthin + 2 Oxidized ferredoxin + H2O
      R07572 Phoenicoxanthin + 2 Reduced ferredoxin + H+ + Oxygen  Astaxanthin + 2 Oxidized ferredoxin + H2O
      R07851 alpha-Cryptoxanthin + 2 Reduced ferredoxin + H+ + Oxygen  Lutein + 2 Oxidized ferredoxin + H2O
    1.14.15.25
      R05266 p-Cymene + Oxygen + 2 Reduced ferredoxin + 2 H+  p-Cumic alcohol + 2 Oxidized ferredoxin + H2O
    1.14.15.26
      R02550 Benzyl alcohol + 2 Oxidized ferredoxin + H2O  Toluene + Oxygen + 2 Reduced ferredoxin + 2 H+
      R05288 p-Xylene + Oxygen + 2 Reduced ferredoxin + 2 H+  4-Methylbenzyl alcohol + 2 Oxidized ferredoxin + H2O
      R05443 m-Xylene + Oxygen + 2 Reduced ferredoxin + 2 H+  3-Methylbenzyl alcohol + 2 Oxidized ferredoxin + H2O
      R05442 o-Xylene + Oxygen + 2 Reduced ferredoxin + 2 H+  2-Methylbenzyl alcohol + 2 Oxidized ferredoxin + H2O
    1.14.15.27
      R12073 beta-Dihydromenaquinone-9 + 2 Reduced ferredoxin + Oxygen  omega-Hydroxy-beta-dihydromenaquinone-9 + 2 Oxidized ferredoxin + H2O
    1.14.15.28
      R11358 Cholest-4-en-3-one + 2 Reduced [2Fe-2S] ferredoxin + Oxygen  (25R)-26-Hydroxycholest-4-en-3-one + 2 Oxidized [2Fe-2S] ferredoxin + H2O
      R11359 (25R)-26-Hydroxycholest-4-en-3-one + 2 Reduced [2Fe-2S] ferredoxin + Oxygen  (25R)-26-Oxocholest-4-en-3-one + 2 Oxidized [2Fe-2S] ferredoxin + 2 H2O
      R11360 (25R)-26-Oxocholest-4-en-3-one + 2 Reduced [2Fe-2S] ferredoxin + Oxygen  (25R)-3-Oxocholest-4-en-26-oate + 2 Oxidized [2Fe-2S] ferredoxin + H2O
      R11361 Cholest-4-en-3-one + 6 Reduced [2Fe-2S] ferredoxin + 3 Oxygen  (25R)-3-Oxocholest-4-en-26-oate + 6 Oxidized [2Fe-2S] ferredoxin + 4 H2O
    1.14.15.29
      R09859 Cholest-4-en-3-one + 2 Reduced ferredoxin + 2 H+ + Oxygen  (25S)-26-Hydroxycholest-4-en-3-one + 2 Oxidized ferredoxin + H2O
      R11355 (25S)-26-Hydroxycholest-4-en-3-one + 2 Reduced ferredoxin + 2 H+ + Oxygen  (25S)-26-Oxocholest-4-en-3-one + 2 Oxidized ferredoxin + 2 H2O
      R11356 (25S)-26-Oxocholest-4-en-3-one + 2 Reduced ferredoxin + 2 H+ + Oxygen  Delta4-Dafachronic acid + 2 Oxidized ferredoxin + H2O
      R11357 Cholest-4-en-3-one + 6 Reduced ferredoxin + 6 H+ + 3 Oxygen  Delta4-Dafachronic acid + 6 Oxidized ferredoxin + 4 H2O
    1.14.15.30
      R09860 Androsta-1,4-diene-3,17-dione + 2 Reduced ferredoxin + 2 H+ + Oxygen  9alpha-Hydroxyandrosta-1,4-diene-3,17-dione + 2 Oxidized ferredoxin + H2O
    1.14.15.31
      R10796 2-Hydroxy-5-methyl-1-naphthoate + 2 Reduced ferredoxin + 2 H+ + Oxygen  2,7-Dihydroxy-5-methyl-1-naphthoate + 2 Oxidized ferredoxin + H2O
    1.14.15.32
      R09812 Pentalenene + 2 Reduced ferredoxin + 2 H+ + Oxygen  Pentalen-13-ol + 2 Oxidized ferredoxin + H2O
      R09813 Pentalen-13-ol + 2 Reduced ferredoxin + 2 H+ + Oxygen  Pentalen-13-al + 2 Oxidized ferredoxin + 2 H2O
      R09814 Pentalenene + 4 Reduced ferredoxin + 4 H+ + 2 Oxygen  Pentalen-13-al + 4 Oxidized ferredoxin + 3 H2O
    1.14.15.33
      R06462 10-Deoxymethymycin + 2 Reduced ferredoxin + Oxygen + 2 H+  Neomethymycin + 2 Oxidized ferredoxin + H2O
      R06463 10-Deoxymethymycin + 2 Reduced ferredoxin + Oxygen + 2 H+  Methymycin + 2 Oxidized ferredoxin + H2O
      R06464 Narbomycin + 2 Reduced ferredoxin + 2 H+ + Oxygen  Pikromycin + 2 Oxidized ferredoxin + H2O
      R10626 Narbomycin + 2 Reduced ferredoxin + 2 H+ + Oxygen  Neopikromycin + 2 Oxidized ferredoxin + H2O
      R10627 Narbomycin + 4 Reduced ferredoxin + 4 H+ + 2 Oxygen  Novapikromycin + 4 Oxidized ferredoxin + 2 H2O
      R10628 10-Deoxymethymycin + 4 Reduced ferredoxin + 4 H+ + 2 Oxygen  Novamethymycin + 4 Oxidized ferredoxin + 2 H2O
    1.14.15.34
      R10656 20-Oxo-5-O-beta-mycaminosyltylactone + 2 Reduced ferredoxin + 2 H+ + Oxygen  5-O-beta-D-Mycaminosyltylonolide + 2 Oxidized ferredoxin + H2O
    1.14.15.35
      R05270 6-Deoxyerythronolide B + 2 Reduced ferredoxin + 2 H+ + Oxygen  Erythronolide B + 2 Oxidized ferredoxin + H2O
    1.14.15.36
      R12317 14alpha-Methylsteroid + 6 Reduced ferredoxin + 6 H+ + 3 Oxygen  Delta14-Steroid + Formate + 6 Oxidized ferredoxin + 4 H2O
      R12318 14alpha-Methylsteroid + 2 Reduced ferredoxin + 2 H+ + Oxygen  14alpha-Hydroxymethylsteroid + 2 Oxidized ferredoxin + H2O
      R12321 14alpha-Hydroxymethylsteroid + 2 Reduced ferredoxin + 2 H+ + Oxygen  14alpha-Formylsteroid + 2 Oxidized ferredoxin + 2 H2O
      R12322 14alpha-Formylsteroid + 2 Reduced ferredoxin + 2 H+ + Oxygen  Delta14-Steroid + Formate + 2 Oxidized ferredoxin + H2O
      R12323 Lanosterol + 6 Reduced ferredoxin + 6 H+ + 3 Oxygen  4,4-Dimethyl-5alpha-cholesta-8,14,24-trien-3beta-ol + Formate + 6 Oxidized ferredoxin + 4 H2O
    1.14.15.37
      R12324 Luteothin + 4 Reduced ferredoxin + 2 Oxygen + 4 H+  Aureothin + 4 Oxidized ferredoxin + 3 H2O
      R12325 Luteothin + 2 Reduced ferredoxin + Oxygen + 2 H+  (7R)-7-Hydroxyluteothin + 2 Oxidized ferredoxin + H2O
      R12326 (7R)-7-Hydroxyluteothin + 2 Reduced ferredoxin + Oxygen + 2 H+  Aureothin + 2 Oxidized ferredoxin + 2 H2O
    1.14.15.38
      R12673 N,N-Dimethyl-N'-phenylurea compound + Reduced ferredoxin + Oxygen + H+  N-Methyl-N'-phenylurea compound + Oxidized ferredoxin + Formaldehyde + H2O
    1.14.15.39
      R08851 (+)-epi-Isozizaene + 2 Reduced [2Fe-2S] ferredoxin + 2 H+ + Oxygen  (5S)-Albaflavenol + 2 Oxidized [2Fe-2S] ferredoxin + H2O
      R08852 (5S)-Albaflavenol + 2 Reduced [2Fe-2S] ferredoxin + 2 H+ + Oxygen  Albaflavenone + 2 Oxidized [2Fe-2S] ferredoxin + 2 H2O
      R08853 (+)-epi-Isozizaene + 2 Reduced [2Fe-2S] ferredoxin + 2 H+ + Oxygen  (5R)-Albaflavenol + 2 Oxidized [2Fe-2S] ferredoxin + H2O
      R08854 (5R)-Albaflavenol + 2 Reduced [2Fe-2S] ferredoxin + 2 H+ + Oxygen  Albaflavenone + 2 Oxidized [2Fe-2S] ferredoxin + 2 H2O
      R10072 (+)-epi-Isozizaene + 4 Reduced [2Fe-2S] ferredoxin + 4 H+ + 2 Oxygen  Albaflavenone + 4 Oxidized [2Fe-2S] ferredoxin + 3 H2O
    1.14.15.40
      R13327 Cyclohexane-1-carboxylate + 2 Reduced ferredoxin + Oxygen + 2 H+  trans-4-Hydroxycyclohexanecarboxylate + 2 Oxidized ferredoxin + H2O
    1.14.15.41
      R13417 L-Tryptophan + Nitric oxide + Oxygen + Reduced ferredoxin + H+  4-Nitro-L-tryptophan + H2O + Oxidized ferredoxin
    1.14.15.42
      R13422 Met-Arg-Tyr-Leu-His + Nitric oxide + Oxygen + Reduced ferredoxin + H+  Met-Arg-(3-NO2)-Tyr-Leu-His + H2O + Oxidized ferredoxin
    1.14.15.43
      R10882 Nocardicin C + 4 Reduced ferredoxin + 4 H+ + 2 Oxygen  Nocardicin A + 4 Oxidized ferredoxin + 3 H2O
      R13423 Nocardicin C + 2 Reduced ferredoxin + Oxygen + 2 H+  2'-N-Hydroxynocardicin C + 2 Oxidized ferredoxin + H2O
      R13424 2'-N-Hydroxynocardicin C + 2 Reduced ferredoxin + Oxygen + 2 H+  2'-N,N-Dihydroxynocardicin C + 2 Oxidized ferredoxin + H2O
      R13425 2'-N,N-Dihydroxynocardicin C  Nocardicin A + H2O
    1.14.15.44
      R08138 2,22-Dideoxy-3-dehydroecdysone + Oxygen + 2 Reduced adrenal ferredoxin + 2 H+  3-Dehydro-2-deoxyecdysone + 2 Oxidized adrenal ferredoxin + H2O
      R08134 2,22-Dideoxyecdysone + Oxygen + 2 Reduced adrenal ferredoxin + 2 H+  2-Deoxyecdysone + 2 Oxidized adrenal ferredoxin + H2O
    1.14.15.45
      R08770 4-Hydroxy-3-polyprenylbenzoate + 2 Reduced [2Fe-2S] ferredoxin + Oxygen + 2 H+  3,4-Dihydroxy-5-polyprenylbenzoate + 2 Oxidized [2Fe-2S] ferredoxin + H2O
    1.14.15.46
      R13426 2-Polyprenyl-6-methoxyphenol + 2 Reduced [2Fe-2S] ferredoxin + Oxygen + 2 H+  2-Methoxy-6-all-trans-polyprenyl-1,4-benzoquinol + 2 Oxidized [2Fe-2S] ferredoxin + H2O
    1.14.15.-
      R05564 2 Atrazine + Oxygen  2 Deisopropylatrazine + 2 Acetone
      R05565 2 Atrazine + Oxygen  2 Deethylatrazine + 2 Acetaldehyde
      R05567 2 Deisopropylatrazine + Oxygen  2 Deisopropyldeethylatrazine + 2 Acetaldehyde
      R05568 2 Deethylatrazine + Oxygen  2 Deisopropyldeethylatrazine + 2 Acetone
      R11468 dTDP-4-amino-4,6-dideoxy-D-glucose + Reduced ferredoxin + Oxygen  dTDP-4-hydroxyamino-4,6-dideoxy-alpha-D-glucose + Oxidized ferredoxin + H2O
  1.14.16 With reduced pteridine as one donor, and incorporation of one atom of oxygen into the other donor
    1.14.16.1
      R12540 L-Phenylalanine + Tetrahydropteridine + Oxygen  L-Tyrosine + 4a-Hydroxy-5,6,7,8-tetrahydropteridine
      R01795 Tetrahydrobiopterin + L-Phenylalanine + Oxygen  Dihydrobiopterin + L-Tyrosine + H2O
      R07211 L-Phenylalanine + Tetrahydrobiopterin + Oxygen  L-Tyrosine + 4a-Hydroxytetrahydrobiopterin
    1.14.16.2
      R12541 L-Tyrosine + Tetrahydropteridine + Oxygen  3,4-Dihydroxy-L-phenylalanine + 4a-Hydroxy-5,6,7,8-tetrahydropteridine
      R01815 Tetrahydrobiopterin + L-Tyrosine + Oxygen  3,4-Dihydroxy-L-phenylalanine + Dihydrobiopterin + H2O
      R07212 L-Tyrosine + Tetrahydrobiopterin + Oxygen  3,4-Dihydroxy-L-phenylalanine + 4a-Hydroxytetrahydrobiopterin
    1.14.16.4
      R12542 L-Tryptophan + Tetrahydropteridine + Oxygen  5-Hydroxy-L-tryptophan + 4a-Hydroxy-5,6,7,8-tetrahydropteridine
      R01814 Tetrahydrobiopterin + L-Tryptophan + Oxygen  5-Hydroxy-L-tryptophan + Dihydrobiopterin + H2O
      R07213 L-Tryptophan + Tetrahydrobiopterin + Oxygen  5-Hydroxy-L-tryptophan + 4a-Hydroxytetrahydrobiopterin
    1.14.16.5
      R12593 1-Alkyl-sn-glycerol + Tetrahydropteridine + Oxygen  1-Hydroxyalkyl-sn-glycerol + 4a-Hydroxy-5,6,7,8-tetrahydropteridine
    1.14.16.6
      R03794 (S)-Mandelate + Tetrahydropteridine + Oxygen  (S)-4-Hydroxymandelate + 4a-Hydroxy-5,6,7,8-tetrahydropteridine
    1.14.16.7
      R12543 L-Phenylalanine + Tetrahydropteridine + Oxygen  3-Hydroxy-L-phenylalanine + 4a-Hydroxy-5,6,7,8-tetrahydropteridine
      R10729 L-Phenylalanine + Tetrahydrobiopterin + Oxygen  3-Hydroxy-L-phenylalanine + 4a-Hydroxytetrahydrobiopterin
    1.14.16.-
      R02339 Indole + Oxygen + NADPH + H+  Indoxyl + H2O + NADP+
  1.14.17 With reduced ascorbate as one donor, and incorporation of one atom of oxygen into the other donor
    1.14.17.1
      R02535 Dopamine + 2 Ascorbate + Oxygen  L-Noradrenaline + 2 Monodehydroascorbate + H2O
    1.14.17.3
      R03912 [Peptide]-glycine + 2 Ascorbate + Oxygen  [Peptide]-(2S)-2-hydroxyglycine + 2 Monodehydroascorbate + H2O
    1.14.17.4
      R07214 1-Aminocyclopropane-1-carboxylate + Ascorbate + Oxygen  Ethylene + Cyanide ion + Dehydroascorbate + CO2 + 2 H2O
  1.14.18 With another compound as one donor, and incorporation of one atom of oxygen into the other donor
    1.14.18.1
      R00031 Oxygen + 2 L-Tyrosine  2 3,4-Dihydroxy-L-phenylalanine
      R00045 Oxygen + 2 3,4-Dihydroxy-L-phenylalanine  2 Dopaquinone + 2 H2O
      R00058 Oxygen + 2 Catechol  2 o-Benzoquinone + 2 H2O
      R00731 L-Tyrosine + Oxygen  3,4-Dihydroxy-L-phenylalanine + H2O
      R02078 3,4-Dihydroxy-L-phenylalanine + L-Tyrosine + Oxygen  Dopaquinone + 3,4-Dihydroxy-L-phenylalanine + H2O
      R02363 2 Hydroquinone + Oxygen  2 p-Benzoquinone + 2 H2O
      R02383 Tyramine + Oxygen + NADH + H+  Dopamine + NAD+ + H2O
      R02950 4-Coumarate + Oxygen + Caffeate  Caffeate + H2O + Caffeoquinone
      R04693 (S)-N-Methylcoclaurine + Oxygen + Reduced acceptor  3'-Hydroxy-N-methyl-(S)-coclaurine + H2O + Acceptor
      R04884 2 5,6-Dihydroxyindole + Oxygen  2 Indole-5,6-quinone + 2 H2O
    1.14.18.2
      R01115 CMP-N-acetylneuraminate + 2 Ferrocytochrome b5 + Oxygen + 2 H+  CMP-N-glycoloylneuraminate + 2 Ferricytochrome b5 + H2O
      R01803 N-Acetylneuraminate + 2 Ferrocytochrome b5 + Oxygen + 2 H+  N-Glycoloyl-neuraminate + 2 Ferricytochrome b5 + H2O
    1.14.18.3
      R09518 Methane + Hydroquinone + Oxygen  Methanol + Quinone + H2O
    1.14.18.4
      R11002 1-Acyl-2-oleoyl-sn-glycero-3-phosphocholine + 2 Ferrocytochrome b5 + Oxygen + 2 H+  1-Acyl-2-[(12R)-12-hydroxyoleoyl]-sn-glycero-3-phosphocholine + 2 Ferricytochrome b5 + H2O
    1.14.18.5
      R06526 Dihydroceramide + 2 Ferrocytochrome b5 + Oxygen + 2 H+  Phytoceramide + 2 Ferricytochrome b5 + H2O
      R06525 Sphinganine + 2 Ferrocytochrome b5 + Oxygen + 2 H+  Phytosphingosine + 2 Ferricytochrome b5 + H2O
    1.14.18.6
      R11001 Phytoceramide + 2 Ferrocytochrome b5 + Oxygen + 2 H+  (2'R)-2'-Hydroxyphytoceramide + 2 Ferricytochrome b5 + H2O
    1.14.18.7
      R11003 Dihydroceramide + 2 Ferrocytochrome b5 + Oxygen + 2 H+  (2'R)-2'-Hydroxydihydroceramide + 2 Ferricytochrome b5 + H2O
    1.14.18.9
      R04501 4,4-Dimethyl-5alpha-cholest-7-en-3beta-ol + 2 Ferrocytochrome b5 + Oxygen + 2 H+  4alpha-Hydroxymethyl-4beta-methyl-5alpha-cholest-7-en-3beta-ol + 2 Ferricytochrome b5 + H2O
      R05733 4alpha-Hydroxymethyl-4beta-methyl-5alpha-cholest-7-en-3beta-ol + 2 Ferrocytochrome b5 + Oxygen + 2 H+  3beta-Hydroxy-4beta-methyl-5alpha-cholest-7-ene-4alpha-carbaldehyde + 2 Ferricytochrome b5 + 2 H2O
      R05734 3beta-Hydroxy-4beta-methyl-5alpha-cholest-7-ene-4alpha-carbaldehyde + 2 Ferrocytochrome b5 + Oxygen + 2 H+  3beta-Hydroxy-4beta-methyl-5alpha-cholest-7-ene-4alpha-carboxylate + 2 Ferricytochrome b5 + H2O
      R10057 4,4-Dimethyl-5alpha-cholest-7-en-3beta-ol + 6 Ferrocytochrome b5 + 3 Oxygen + 6 H+  3beta-Hydroxy-4beta-methyl-5alpha-cholest-7-ene-4alpha-carboxylate + 6 Ferricytochrome b5 + 4 H2O
      R04328 Lathosterol + CO2 + 4 H2O + 3 NADP+  Methostenol + 3 Oxygen + 3 NADPH + 3 H+
      R07509 14-Demethyllanosterol + 6 Ferrocytochrome b5 + 3 Oxygen + 6 H+  4alpha-Methylzymosterol-4-carboxylate + 6 Ferricytochrome b5 + 4 H2O
      R12403 4alpha-Methylzymosterol + 6 Ferrocytochrome b5 + 3 Oxygen + 6 H+  4alpha-Carboxy-5alpha-cholesta-8,24-dien-3beta-ol + 6 Ferricytochrome b5 + 4 H2O
    1.14.18.10
      R12368 24-Methylidenecycloartanol + 2 Ferrocytochrome b5 + Oxygen + 2 H+  4alpha-(Hydroxymethyl)-4beta,14alpha-dimethyl-9beta,19-cyclo-5alpha-ergost-24(24(1))-en-3beta-ol + 2 Ferricytochrome b5 + H2O
      R12369 4alpha-(Hydroxymethyl)-4beta,14alpha-dimethyl-9beta,19-cyclo-5alpha-ergost-24(24(1))-en-3beta-ol + 2 Ferrocytochrome b5 + Oxygen + 2 H+  4alpha-Formyl-4beta,14alpha-dimethyl-9beta,19-cyclo-5alpha-ergost-24(24(1))-en-3beta-ol + 2 Ferricytochrome b5 + 2 H2O
      R12370 4alpha-Formyl-4beta,14alpha-dimethyl-9beta,19-cyclo-5alpha-ergost-24(24(1))-en-3beta-ol + 2 Ferrocytochrome b5 + Oxygen + 2 H+  3beta-Hydroxy-4beta,14alpha-dimethyl-9beta,19-cyclo-5alpha-ergost-24(24(1))-en-4alpha-carboxylate + 2 Ferricytochrome b5 + H2O
      R12377 24-Methylidenecycloartanol + 6 Ferrocytochrome b5 + 3 Oxygen + 6 H+  3beta-Hydroxy-4beta,14alpha-dimethyl-9beta,19-cyclo-5alpha-ergost-24(24(1))-en-4alpha-carboxylate + 6 Ferricytochrome b5 + 4 H2O
    1.14.18.11
      R12372 24-Methylenelophenol + 2 Ferrocytochrome b5 + Oxygen + 2 H+  4alpha-(Hydroxymethyl)ergosta-7,24(24(1))-dien-3beta-ol + 2 Ferricytochrome b5 + H2O
      R12373 4alpha-(Hydroxymethyl)ergosta-7,24(24(1))-dien-3beta-ol + 2 Ferrocytochrome b5 + Oxygen + 2 H+  4alpha-Formylergosta-7,24(24(1))-dien-3beta-ol + 2 Ferricytochrome b5 + 2 H2O
      R12374 4alpha-Formylergosta-7,24(24(1))-dien-3beta-ol + 2 Ferrocytochrome b5 + Oxygen + 2 H+  3beta-Hydroxyergosta-7,24(24(1))-dien-4alpha-carboxylate + 2 Ferricytochrome b5 + H2O
      R12378 24-Methylenelophenol + 6 Ferrocytochrome b5 + 3 Oxygen + 6 H+  3beta-Hydroxyergosta-7,24(24(1))-dien-4alpha-carboxylate + 6 Ferricytochrome b5 + 4 H2O
      R12379 24-Ethylidenelophenol + 6 Ferrocytochrome b5 + 3 Oxygen + 6 H+  4alpha-Carboxy-stigmasta-7,24(24(1))-dien-3beta-ol + 6 Ferricytochrome b5 + 4 H2O
    1.14.18.12
      R12585 (2R)-2-Hydroxy fatty acid + Oxygen  Fatty acid + H2O + CO2
    1.14.18.13
      R13519 para-Substituted 2-methoxyphenol + Oxygen  meta-Substituted 3-methoxy-1,2-benzoquinone + H2O
      R13521 2 para-Substituted 2,6-dimethoxyphenol + Oxygen  2 meta-Substituted 3-methoxy-1,2-benzoquinone + 2 Methanol
      R13522 2 meta-Substituted 3-methoxybenzene-1,2-diol + Oxygen  2 meta-Substituted 3-methoxy-1,2-benzoquinone + 2 H2O
    1.14.18.-
      R08826 Portulacaxanthin II + Oxygen + Dopaxanthin  Dopaxanthin + H2O + Dopaxanthin quinone
      R08965 2 5,6-Dihydroxyindole-2-carboxylate + Oxygen  2 5,6-Indolequinone-2-carboxylic acid + 2 H2O
  1.14.19 With oxidation of a pair of donors resulting in the reduction of O2 to two molecules of water
    1.14.19.1
      R02222 Stearoyl-CoA + 2 Ferrocytochrome b5 + Oxygen + 2 H+  Oleoyl-CoA + 2 Ferricytochrome b5 + 2 H2O
      R12173 Palmitoyl-CoA + 2 Ferrocytochrome b5 + Oxygen + 2 H+  Palmitoleoyl-CoA + 2 Ferricytochrome b5 + 2 H2O
    1.14.19.2
      R03370 Octadecanoyl-[acyl-carrier protein] + 2 Reduced ferredoxin + Oxygen + 2 H+  Oleoyl-[acyl-carrier protein] + 2 Oxidized ferredoxin + 2 H2O
      R08161 Hexadecanoyl-[acp] + 2 Reduced ferredoxin + Oxygen + 2 H+  Hexadecenoyl-[acyl-carrier protein] + 2 Oxidized ferredoxin + 2 H2O
    1.14.19.3
      R03814 Linoleoyl-CoA + 2 Ferrocytochrome b5 + Oxygen + 2 H+  gamma-Linolenoyl-CoA + 2 Ferricytochrome b5 + 2 H2O
      R07933 (9Z,12Z,15Z)-Octadecatrienoyl-CoA + 2 Ferrocytochrome b5 + Oxygen + 2 H+  (6Z,9Z,12Z,15Z)-Octadecatetraenoyl-CoA + 2 Ferricytochrome b5 + 2 H2O
      R11110 (9Z,12Z,15Z,18Z,21Z)-Tetracosapentaenoyl-CoA + 2 Ferrocytochrome b5 + Oxygen + 2 H+  (6Z,9Z,12Z,15Z,18Z,21Z)-Tetracosahexaenoyl-CoA + 2 Ferricytochrome b5 + 2 H2O
      R11111 (9Z,12Z,15Z,18Z)-Tetracosatetraenoyl-CoA + 2 Ferrocytochrome b5 + Oxygen + 2 H+  (6Z,9Z,12Z,15Z,18Z)-Tetracosapentaenoyl-CoA + 2 Ferricytochrome b5 + 2 H2O
      R12167 Oleoyl-CoA + 2 Ferrocytochrome b5 + Oxygen + 2 H+  (6Z,9Z)-Octadecadienoyl-CoA + 2 Ferricytochrome b5 + 2 H2O
      R12168 Icosenoyl-CoA + 2 Ferrocytochrome b5 + Oxygen + 2 H+  (8Z,11Z)-Icosadienoyl-CoA + 2 Ferricytochrome b5 + 2 H2O

The hierarchy described above: Enzymatic Reactions
KEGG BRITE hierarchy br08201
